Enzyme class EC 1.5.4.-: Oxidoreductases > Acting on the CH-NH group of donors > With a disulfide as acceptor

Members:

- EC 1.5.4.1: pyrimidodiazepine synthase. 2-amino-6-acetyl-3,7,8,9-tetrahydro-3H-pyrimido[4,5-b][1,4]diazepin-4-one + glutathione disulfide + H2O = 6-pyruvoyl-5,6,7,8-tetrahydropterin + 2 glutathione
